Pathway figure: Long-Term Management of Advanced Basal Cell Carcinoma: Current Challenges and Future Perspectives
Paper: Long-Term Management of Advanced Basal Cell Carcinoma: Current Challenges and Future Perspectives. Markus V. Heppt, et al. Cancers (Basel). 2022 Oct;14(19):4547. PMC9559463, F3
Possible Homo sapiens genes, matched automatically to the figure's text: SMO, PTCH1, SUFU, CD4

Caption: Schematic representation of the immunological aspects of the basal cell carcinoma (BCC). (A) The tumor microenvironment is characterized by decreased infiltration of CD4+ and CD8+ T cells and increased presence of regulatory T cells (T reg). Dendritic cells (DC) of an immature phenotype are present in in the tumor microenvironment of laBCC. Increased expression of TH2 cytokines (interleukin [IL]-4, IL-5) and transforming growth factor (TGF)-β, as well as IL-10, supports an immunosuppressive environment surrounding the tumor. In addition to a high mutational load, tumor cells are characterized by the expression of the inhibitory molecules programmed cell death 1 ligand 1 (PD-L1) and PD-L2, which can suppress T cell activity by binding to programmed cell death protein 1 (PD-1) on T cells; (B) loss-of-function mutations in PTCH1 or activating mutations in SMO activate the HH signaling pathway in laBCC cells; (C) decreased expression of the transporter associated with antigen processing-1 (TAP-1) and major histocompatibility complex (MHC)-I lead to decreased recognition of tumor cells by the immune system.
